Propanoyl-CoA degradation in Mycobacterium bovis (strain ATCC BAA-935 / AF2122/97)

Class: Metabolic intermediate metabolism

Sub-pathway: succinyl-CoA from propanoyl-CoA
Step 3 of 3: Probable methylmalonyl-CoA mutase small subunit, gene mutA (BQ2027_MB1529), UniProt P65486, EC 5.4.99.2
  (R)-methylmalonyl-CoA = succinyl-CoA [RHEA:22888]
  Cofactors: adenosylcob(III)alamin
  Function: Catalyzes the isomerization of succinyl-CoA to methylmalonyl-CoA during synthesis of propionate from tricarboxylic acid-cycle intermediates.
Step 3 of 3: Probable methylmalonyl-CoA mutase large subunit, gene mutB (BQ2027_MB1530), UniProt P65488, EC 5.4.99.2
  (R)-methylmalonyl-CoA = succinyl-CoA [RHEA:22888]
  Cofactors: adenosylcob(III)alamin
